Nipsnap3b (MGI:MGI:1913786)
GO-CAM causal activity model. Organism: Mus musculus.

Annotated activities:
- Nipsnap3b has no recorded biological process [GO_REF:0000015]
- Nipsnap3b has no recorded molecular function [GO_REF:0000015]
Other statements:
- Nipsnap3b (located in mitochondrion (part of brain)) [PMID 14651853]
- Nipsnap3b (located in mitochondrion (part of heart)) [PMID 14651853]
- Nipsnap3b (located in mitochondrion (part of liver)) [PMID 14651853]
- Nipsnap3b (located in mitochondrion (part of metanephros)) [PMID 14651853]
- Nipsnap3b (located in mitochondrion) [PMID 18614015]